MNXR195801: leucocyanidin,2-oxoglutarate:oxygen oxidoreductase

Reaction: 2-oxoglutarate (MNXM1368744) + (2R,3S,4S)-leucodelphinidin (MNXM3639) + O2 (MNXM735438) = delphinidin (MNXM1369088) + CO2 (MNXM13) + H(+) (MNXM1) + succinate (MNXM25) + 2 H2O (WATER)
Mass and charge balanced.
Compounds:
- 2-oxoglutarate (MNXM1368744; chebi:16810), C5H4O5, charge -2, SMILES O=C([O-])CCC(=O)C(=O)[O-]
- (2R,3S,4S)-leucodelphinidin (MNXM3639; chebi:6417), C15H14O8, charge 0, SMILES OC1=CC2=C(C(O)=C1)[C@H](O)[C@H](O)[C@@H](C1=CC(O)=C(O)C(O)=C1)O2
- O2 (MNXM735438; chebi:15379), O2, charge 0, SMILES O=O
- delphinidin (MNXM1369088; chebi:144775), C15H9O7, charge -1, SMILES [O-]C1=CC2=C([O-])C=C(O)C=C2[O+]=C1C1=CC(O)=C(O)C(O)=C1
- CO2 (MNXM13; chebi:16526), CO2, charge 0, SMILES O=C=O
- H(+) (MNXM1; mnx:PROTON), H, charge 1, SMILES [H+]
- succinate (MNXM25; chebi:30031), C4H4O4, charge -2, SMILES O=C([O-])CCC(=O)[O-]
- H2O (WATER; mnx:WATER), H2O, charge 0, SMILES [H]O[H]
EC numbers: 1.14.20; 1.14.20.4 (anthocyanidin synthase)

The same reaction in each source database:
- KEGG R05037 (leucocyanidin,2-oxoglutarate:oxygen oxidoreductase): Delphinidin + Succinate + CO2 + 2 H2O <=> Leucodelphinidin + 2-Oxoglutarate + Oxygen + H+
- MetaCyc RXN-7785: (2R,3S,4S)-leucodelphinidin + dioxygen + 2-oxoglutarate => delphinidin + succinate + CO2 + 2 H2O + H+
